Target: eukaryotic translation initiation factor 2 alpha kinase 2
Class: enzyme
Family: Other PEK family kinases
Genes: human EIF2AK2; mouse Eif2ak2; rat Eif2ak2

Ligands:
- Cdk2 inhibitor IV (inhibitor, inhibition; pIC50 5.7; human; PMID 21632247)
- PKR inhibitor (inhibitor, inhibition; pIC50 6.7; human; PMID 12890478)
- indirubin derivative E804 (inhibitor, inhibition; pIC50 7.0; human; PMID 21632247)